MNXR205148: reaction in the MetaNetX namespace

Reaction: diglyceride + H2O = Fatty-Acid-Ld-Tg2-Pool + 1-Acylglycerol-Ld-Tg1-Pool
Not balanced or not checked.
Compounds:
- diglyceride (MNXM1560580; vmhM:dag_hs), C47H68O5, charge 0, SMILES CCC=CCC=CCC=CCC=CCC=CCC=CCCC(=O)OCC(CO)OC(=O)CCC=CCC=CCC=CCC=CCC=CCC=CCC
- H2O (WATER; mnx:WATER), H2O, charge 0, SMILES [H]O[H]
- Fatty-Acid-Ld-Tg2-Pool (MNXM1563673; vmhM:HC02064), CHO2*, charge 0, SMILES [*]C(=O)O
- 1-Acylglycerol-Ld-Tg1-Pool (MNXM1563680; vmhM:HC02071), C4H7O4*, charge 0, SMILES [*]C(=O)OCC(O)CO

The same reaction in each source database:
- VMH HMR_0667: Water + diglyceride => 1-Acylglycerol-Ld-Tg1-Pool + Fatty-Acid-Ld-Tg2-Pool
